# Eriobofuran
KEGG compound C08743
Also called: 2,4-Dimethoxydibenzofuran-3-ol

[Properties]
* Formula: C14H12O4
* Exact mass: 244.0736
* Mol weight: 244.24

[Cross-references]
* CAS: 97218-06-9
* PubChem: 10936
* ChEBI: 4829
* KNApSAcK: C00002397
* J-GLOBAL: J346.812G
